# Mu-type opioid receptor (OPRM1, UniProt P35372)

Organism: Homo sapiens

## Function
Inhibits neurotransmitter release by reducing calcium ion currents and increasing potassium ion conductance. Receptor for beta-endorphin

## Regulation
Mu-type opioid receptor activates (+) Guanine nucleotide-binding protein subunit beta-5
Morphine activates (+) Mu-type opioid receptor